5-Amino-2-oxopentanoic acid <=> 1-Pyrroline-2-carboxylate + H2O
KEGG reaction R03249

Equation
5-Amino-2-oxopentanoic acid <=> 1-Pyrroline-2-carboxylate + H2O

Compounds
  H2O (C00001, H2O)
  5-Amino-2-oxopentanoic acid (C01110, C5H9NO3)
  1-Pyrroline-2-carboxylate (C03564, C5H7NO2)

Substrate-product pairs
  5-Amino-2-oxopentanoic acid / 1-Pyrroline-2-carboxylate (RC00890)

Pathways
  Arginine and proline metabolism (map00330)
  D-Amino acid metabolism (map00470)

Comment
  non-enzymatic
